Candidate Homo sapiens genes, from OCR of the figure and alias matching: TET2, TET1, DNMT3B, DNMT3A, ZEB1, RHO, CALD1, SLC7A11, MDM2, DDB2, XPC, MSH2, THBS1, NEAT1, PTPN14, ATG4A, ATG2B, ATG7, ATG10, ULK1, ULK2, UVRAG, SCO2

Caption: The various non-canonical p53-modulated cell biological processes that may contribute to tumor suppression are depicted. The figure focuses on p53-regulated pathways described in the text and some direct p53 target genes involved in these pathways; it is not meant to depict every reported gene that may participate in each pathway.
Paper: Deciphering p53 Signaling in Tumor Suppression. Stephano S. Mello, et al. Curr Opin Cell Biol. ;51:65-72. PMC5949255, F3
Pathway figure: Deciphering p53 Signaling in Tumor Suppression
